Possible Homo sapiens genes, matched automatically to the figure's text: HAS2, HYAL1, MMP1, SMAD2, SMAD3, SMAD7

Caption: The reparative potential of LF in UVB-exposed HaCaT cells. LF demonstrated significant antioxidant properties by reducing ROS formation and inhibiting the expression of MMP-1, MMP-2, MMP-3, and MMP-9, which are enzymes linked to collagen degradation. Additionally, LF regulated the TIMP expression, contributing to the inhibition of MMP activity. LF also modulated the HAS2/HYAL1 signaling axis, essential for skin hydration, and activated the TGF-β signaling pathway, promoting collagen synthesis. These effects suggest that LF plays a key role in mitigating UVB-induced damage and enhancing the skin’s reparative mechanisms
Paper: Lithospermum erythrorhizon and Forsythia suspensa Prevent Collagen Degradation and Maintain Skin Hydration by Regulating MMPs and HAS2/HYAL1 Signaling. Xiangji Jin, et al. Molecules. 2025 Mar;30(5). PMC11901933, F8
Pathway figure: Reparative potential of LF in UVB-exposed HaCaT cells
